Nphp1 (MGI:MGI:1858233)
GO-CAM causal activity model. Organism: Mus musculus.

Annotated activities:
- Nphp1 has protein binding; input Kirrel1 [physical interaction: PMID 20233749]
- Nphp1 has protein binding; input Kirrel3 [physical interaction: PMID 20233749]
- Nphp1 has protein binding; input Kirrel2 [physical interaction: PMID 20233749]
Other statements:
- Nphp1 (located in ciliary base (part of kidney epithelial cell)) [direct assay: PMID 20169535]
- Nphp1 (located in ciliary transition zone (part of kidney epithelial cell)) [direct assay: PMID 20169535]
- Nphp1 (located in ciliary transition zone) [direct assay: PMID 24302887]